RHEA:47032: tRNA-uridine 2-sulfurtransferase (part 2 of 3)

- Ehrlichia ruminantium (strain Welgevonden): mnmA, tRNA-specific 2-thiouridylase MnmA (Q5HBV2; by sequence model)
- Ehrlichia sennetsu (strain ATCC VR-367 / Miyayama) (Neorickettsia sennetsu): mnmA, tRNA-specific 2-thiouridylase MnmA (Q2GDU3; by sequence model)
- Endomicrobium trichonymphae: mnmA, tRNA-specific 2-thiouridylase MnmA (B1GZY9)
- Enterobacter sp. (strain 638): mnmA, tRNA-specific 2-thiouridylase MnmA (A4W9E5; by sequence model)
- Enterococcus faecalis (strain ATCC 700802 / V583): mnmA, tRNA-specific 2-thiouridylase MnmA (Q820U1; by sequence model)
- Erythrobacter litoralis (strain HTCC2594): mnmA, tRNA-specific 2-thiouridylase MnmA (Q2N6A6; by sequence model)
- Escherichia coli (strain ATCC 8739 / DSM 1576 / NBRC 3972 / NCIMB 8545 / WDCM 00012 / Crooks): mnmA, tRNA-specific 2-thiouridylase MnmA (B1IUD4; by sequence model)
- Escherichia coli (strain K12 / DH10B): mnmA, tRNA-specific 2-thiouridylase MnmA (B1XA43; by sequence model)
- Escherichia coli (strain SMS-3-5 / SECEC): mnmA, tRNA-specific 2-thiouridylase MnmA (B1LI10; by sequence model)
- Escherichia coli (strain UTI89 / UPEC): mnmA, tRNA-specific 2-thiouridylase MnmA (Q1RD20; by sequence model)
- Escherichia coli O139:H28 (strain E24377A / ETEC): mnmA, tRNA-specific 2-thiouridylase MnmA (A7ZKS3; by sequence model)
- Escherichia coli O157:H7: mnmA, tRNA-specific 2-thiouridylase MnmA (Q8X735; by sequence model)
- Escherichia coli O1:K1 / APEC: mnmA, tRNA-specific 2-thiouridylase MnmA (A1AA27; by sequence model)
- Escherichia coli O6:H1 (strain CFT073 / ATCC 700928 / UPEC): mnmA, tRNA-specific 2-thiouridylase MnmA (Q8CXZ8; by sequence model)
- Escherichia coli O6:K15:H31 (strain 536 / UPEC): mnmA, tRNA-specific 2-thiouridylase MnmA (Q0TIU0; by sequence model)
- Escherichia coli O9:H4 (strain HS): mnmA, tRNA-specific 2-thiouridylase MnmA (A7ZZ88; by sequence model)
- Exiguobacterium artemiae (strain DSM 17290 / CCUG 55495 / CIP 109462 / JCM 13490 / 255-15) (Exiguobacterium sibiricum): mnmA, tRNA-specific 2-thiouridylase MnmA (B1YJE9; by sequence model)
- Fervidobacterium nodosum (strain ATCC 35602 / DSM 5306 / Rt17-B1): mnmA, tRNA-specific 2-thiouridylase MnmA (A7HNX2; by sequence model)
- Finegoldia magna (strain ATCC 29328 / DSM 20472 / WAL 2508) (Peptostreptococcus magnus): mnmA, tRNA-specific 2-thiouridylase MnmA (B0S3R4; by sequence model)
- Flavobacterium johnsoniae (strain ATCC 17061 / DSM 2064 / JCM 8514 / BCRC 14874 / CCUG 350202 / NBRC 14942 / NCIMB 11054 / UW101) (Cytophaga johnsonae): mnmA, tRNA-specific 2-thiouridylase MnmA (A5FHA9; by sequence model)
- Flavobacterium psychrophilum (strain ATCC 49511 / DSM 21280 / CIP 103535 / JIP02/86): mnmA, tRNA-specific 2-thiouridylase MnmA (A6H0G9; by sequence model)
- Francisella philomiragia subsp. philomiragia (strain ATCC 25017 / CCUG 19701 / FSC 153 / O#319-036): mnmA, tRNA-specific 2-thiouridylase MnmA (B0TW32; by sequence model)
- Francisella tularensis subsp. holarctica (strain FTNF002-00 / FTA): mnmA, tRNA-specific 2-thiouridylase MnmA (A7N9A5; by sequence model)
- Francisella tularensis subsp. holarctica (strain LVS): mnmA, tRNA-specific 2-thiouridylase MnmA (Q2A5X5; by sequence model)
- Francisella tularensis subsp. holarctica (strain OSU18): mnmA, tRNA-specific 2-thiouridylase MnmA (Q0BP64; by sequence model)
- Francisella tularensis subsp. mediasiatica (strain FSC147): mnmA, tRNA-specific 2-thiouridylase MnmA (B2SEJ7; by sequence model)
- Francisella tularensis subsp. novicida (strain ATCC 15482 / CCUG 33449 / U112): mnmA, tRNA-specific 2-thiouridylase MnmA (A0Q454; by sequence model)
- Francisella tularensis subsp. tularensis (strain FSC 198): mnmA, tRNA-specific 2-thiouridylase MnmA (Q14FW2; by sequence model)
- Francisella tularensis subsp. tularensis (strain SCHU S4 / Schu 4): mnmA, tRNA-specific 2-thiouridylase MnmA (Q5NEF9; by sequence model)
- Francisella tularensis subsp. tularensis (strain WY96-3418): mnmA, tRNA-specific 2-thiouridylase MnmA (A4J081; by sequence model)
- Frankia alni (strain DSM 45986 / CECT 9034 / ACN14a): mnmA, tRNA-specific 2-thiouridylase MnmA (Q0RDH6; by sequence model)
- Frankia casuarinae (strain DSM 45818 / CECT 9043 / HFP020203 / CcI3): mnmA, tRNA-specific 2-thiouridylase MnmA (Q2J6U1; by sequence model)
- Fusobacterium nucleatum subsp. nucleatum (strain ATCC 25586 / DSM 15643 / BCRC 10681 / CIP 101130 / JCM 8532 / KCTC 2640 / LMG 13131 / VPI 4355): mnmA1, tRNA-specific 2-thiouridylase MnmA 1 (Q8R5X3; by sequence model); mnmA2, tRNA-specific 2-thiouridylase MnmA 2 (Q8R5Z5; by sequence model)
- Geobacillus kaustophilus (strain HTA426): mnmA2, tRNA-specific 2-thiouridylase MnmA 2 (Q5KWT8; by sequence model); mnmA1, tRNA-specific 2-thiouridylase MnmA 1 (Q5L186; by sequence model)
- Geobacillus thermodenitrificans (strain NG80-2): mnmA, tRNA-specific 2-thiouridylase MnmA (A4IR87; by sequence model)
- Geobacter metallireducens (strain ATCC 53774 / DSM 7210 / GS-15): mnmA, tRNA-specific 2-thiouridylase MnmA (Q39XA9; by sequence model)
- Geobacter sulfurreducens (strain ATCC 51573 / DSM 12127 / PCA): mnmA, tRNA-specific 2-thiouridylase MnmA (Q74A22; by sequence model)
- Geotalea uraniireducens (strain Rf4) (Geobacter uraniireducens): mnmA, tRNA-specific 2-thiouridylase MnmA (A5GE36; by sequence model)
- Gloeobacter violaceus (strain ATCC 29082 / PCC 7421): mnmA, tRNA-specific 2-thiouridylase MnmA (Q7MBC9; by sequence model)
- Gloeothece citriformis (strain PCC 7424) (Cyanothece sp. (strain PCC 7424)): mnmA, tRNA-specific 2-thiouridylase MnmA (B7KHE5; by sequence model)
- Gluconacetobacter diazotrophicus (strain ATCC 49037 / DSM 5601 / CCUG 37298 / CIP 103539 / LMG 7603 / PAl5): mnmA, tRNA-specific 2-thiouridylase MnmA (A9HMI3; by sequence model)
- Gluconobacter oxydans (strain 621H) (Gluconobacter suboxydans): mnmA, tRNA-specific 2-thiouridylase MnmA (Q5FR73; by sequence model)
- Haemophilus ducreyi (strain 35000HP / ATCC 700724): mnmA, tRNA-specific 2-thiouridylase MnmA (Q7U342; by sequence model)
- Haemophilus influenzae (strain 86-028NP): mnmA, tRNA-specific 2-thiouridylase MnmA (Q4QP16; by sequence model)
- Haemophilus influenzae (strain ATCC 51907 / DSM 11121 / KW20 / Rd): mnmA, tRNA-specific 2-thiouridylase MnmA (P44551; by sequence model)
- Haemophilus influenzae (strain PittGG): mnmA, tRNA-specific 2-thiouridylase MnmA (A5UFX6; by sequence model)
- Hahella chejuensis (strain KCTC 2396): mnmA, tRNA-specific 2-thiouridylase MnmA (Q2SJL8; by sequence model)
- Halalkalibacterium halodurans (strain ATCC BAA-125 / DSM 18197 / FERM 7344 / JCM 9153 / C-125) (Bacillus halodurans): mnmA, tRNA-specific 2-thiouridylase MnmA (Q9KDF2; by sequence model)
- Halorhodospira halophila (strain DSM 244 / SL1) (Ectothiorhodospira halophila (strain DSM 244 / SL1)): mnmA, tRNA-specific 2-thiouridylase MnmA (A1WWV9; by sequence model)
- Halothermothrix orenii (strain H 168 / OCM 544 / DSM 9562): mnmA, tRNA-specific 2-thiouridylase MnmA (B8CWH7; by sequence model)
- Helicobacter acinonychis (strain Sheeba): mnmA, tRNA-specific 2-thiouridylase MnmA (Q17Z16; by sequence model)
- Helicobacter hepaticus (strain ATCC 51449 / 3B1): mnmA, tRNA-specific 2-thiouridylase MnmA (Q7U320; by sequence model)
- Helicobacter pylori (strain ATCC 700392 / 26695) (Campylobacter pylori): mnmA, tRNA-specific 2-thiouridylase MnmA (O25893; by sequence model)
- Helicobacter pylori (strain DSM 105292 / G27): mnmA, tRNA-specific 2-thiouridylase MnmA (B5Z8Y2; by sequence model)
- Helicobacter pylori (strain HPAG1): mnmA, tRNA-specific 2-thiouridylase MnmA (Q1CRS3; by sequence model)
- Helicobacter pylori (strain J99 / ATCC 700824) (Campylobacter pylori J99): mnmA, tRNA-specific 2-thiouridylase MnmA (Q9ZJQ0; by sequence model)
- Helicobacter pylori (strain Shi470): mnmA, tRNA-specific 2-thiouridylase MnmA (B2UV99; by sequence model)
- Heliobacterium modesticaldum (strain ATCC 51547 / Ice1): mnmA, tRNA-specific 2-thiouridylase MnmA (B0TFA7; by sequence model)
- Herminiimonas arsenicoxydans: mnmA, tRNA-specific 2-thiouridylase MnmA (A4G213; by sequence model)
- Herpetosiphon aurantiacus (strain ATCC 23779 / DSM 785 / 114-95): mnmA, tRNA-specific 2-thiouridylase MnmA (A9AYA7; by sequence model)
- Histophilus somni (strain 129Pt) (Haemophilus somnus): mnmA, tRNA-specific 2-thiouridylase MnmA (Q0I5Y6; by sequence model)
- Histophilus somni (strain 2336) (Haemophilus somnus): mnmA, tRNA-specific 2-thiouridylase MnmA (B0UWF2; by sequence model)
- Hydrogenobaculum sp. (strain Y04AAS1): mnmA, tRNA-specific 2-thiouridylase MnmA (B4U7E2; by sequence model)
- Hydrogenovibrio crunogenus (strain DSM 25203 / XCL-2) (Thiomicrospira crunogena): mnmA, tRNA-specific 2-thiouridylase MnmA (Q31GM9; by sequence model)
- Hyphomonas neptunium (strain ATCC 15444): mnmA, tRNA-specific 2-thiouridylase MnmA (Q0C4H3; by sequence model)
- Idiomarina loihiensis (strain ATCC BAA-735 / DSM 15497 / L2-TR): mnmA, tRNA-specific 2-thiouridylase MnmA (Q5QYZ7; by sequence model)
- Jannaschia sp. (strain CCS1): mnmA, tRNA-specific 2-thiouridylase MnmA (Q28PD8; by sequence model)
- Janthinobacterium sp. (strain Marseille) (Minibacterium massiliensis): mnmA, tRNA-specific 2-thiouridylase MnmA (A6SUW6; by sequence model)
- Karelsulcia muelleri (strain GWSS) (Sulcia muelleri): mnmA, tRNA-specific 2-thiouridylase MnmA (A8Z5W4; by sequence model)
- Kineococcus radiotolerans (strain ATCC BAA-149 / DSM 14245 / SRS30216): mnmA, tRNA-specific 2-thiouridylase MnmA (A6W7K7; by sequence model)
- Klebsiella pneumoniae subsp. pneumoniae (strain ATCC 700721 / MGH 78578): mnmA, tRNA-specific 2-thiouridylase MnmA (A6T7K3; by sequence model)
- Klebsiella variicola (strain 342) (Klebsiella pneumoniae): mnmA, tRNA-specific 2-thiouridylase MnmA (B5XSN3; by sequence model)
- Kocuria rhizophila (strain ATCC 9341 / DSM 348 / NBRC 103217 / DC2201): mnmA, tRNA-specific 2-thiouridylase MnmA (B2GL48; by sequence model)
- Koribacter versatilis (strain Ellin345): mnmA, tRNA-specific 2-thiouridylase MnmA (Q1IPC9; by sequence model)
- Lachnoclostridium phytofermentans (strain ATCC 700394 / DSM 18823 / ISDg) (Clostridium phytofermentans): mnmA, tRNA-specific 2-thiouridylase MnmA (A9KPI9; by sequence model)
- Lacticaseibacillus paracasei (strain ATCC 334 / BCRC 17002 / CCUG 31169 / CIP 107868 / KCTC 3260 / NRRL B-441) (Lactobacillus paracasei): mnmA, tRNA-specific 2-thiouridylase MnmA (Q039P7; by sequence model)
- Lactiplantibacillus plantarum (strain ATCC BAA-793 / NCIMB 8826 / WCFS1) (Lactobacillus plantarum): mnmA, tRNA-specific 2-thiouridylase MnmA (Q88V96; by sequence model)
- Lactobacillus acidophilus (strain ATCC 700396 / NCK56 / N2 / NCFM): mnmA, tRNA-specific 2-thiouridylase MnmA (Q5FKU0; by sequence model)
- Lactobacillus delbrueckii subsp. bulgaricus (strain ATCC 11842 / DSM 20081 / BCRC 10696 / JCM 1002 / NBRC 13953 / NCIMB 11778 / NCTC 12712 / WDCM 00102 / Lb 14): mnmA, tRNA-specific 2-thiouridylase MnmA (Q1GAS1; by sequence model)
- Lactobacillus delbrueckii subsp. bulgaricus (strain ATCC BAA-365 / Lb-18): mnmA, tRNA-specific 2-thiouridylase MnmA (Q04B58; by sequence model)
- Lactobacillus gasseri (strain ATCC 33323 / DSM 20243 / BCRC 14619 / CIP 102991 / JCM 1131 / KCTC 3163 / NCIMB 11718 / NCTC 13722 / AM63): mnmA, tRNA-specific 2-thiouridylase MnmA (Q042R4; by sequence model)
- Lactobacillus helveticus (strain DPC 4571): mnmA, tRNA-specific 2-thiouridylase MnmA (A8YUQ2; by sequence model)
- Lactobacillus johnsonii (strain CNCM I-12250 / La1 / NCC 533): mnmA, tRNA-specific 2-thiouridylase MnmA (Q74JW9; by sequence model)
- Lactococcus lactis subsp. cremoris (strain MG1363): mnmA, tRNA-specific 2-thiouridylase MnmA (A2RLX1; by sequence model)
- Lactococcus lactis subsp. cremoris (strain SK11): mnmA, tRNA-specific 2-thiouridylase MnmA (Q030C8; by sequence model)
- Lactococcus lactis subsp. lactis (strain IL1403) (Streptococcus lactis): mnmA, tRNA-specific 2-thiouridylase MnmA (Q9CHA1; by sequence model)
- Latilactobacillus sakei subsp. sakei (strain 23K) (Lactobacillus sakei subsp. sakei): mnmA, tRNA-specific 2-thiouridylase MnmA (Q38XI3; by sequence model)
- Lawsonia intracellularis (strain PHE/MN1-00): mnmA, tRNA-specific 2-thiouridylase MnmA (Q1MRW7; by sequence model)
- Legionella pneumophila (strain Corby): mnmA, tRNA-specific 2-thiouridylase MnmA (A5IBN1; by sequence model)
- Legionella pneumophila (strain Lens): mnmA, tRNA-specific 2-thiouridylase MnmA (Q5WWV9; by sequence model)
- Legionella pneumophila (strain Paris): mnmA, tRNA-specific 2-thiouridylase MnmA (Q5X5H6; by sequence model)
- Legionella pneumophila subsp. pneumophila (strain Philadelphia 1 / ATCC 33152 / DSM 7513): mnmA, tRNA-specific 2-thiouridylase MnmA (Q5ZVQ1; by sequence model)
- Leifsonia xyli subsp. xyli (strain CTCB07): mnmA, tRNA-specific 2-thiouridylase MnmA (Q6AEE4; by sequence model)
- Leptospira biflexa serovar Patoc (strain Patoc 1 / ATCC 23582 / Paris): mnmA, tRNA-specific 2-thiouridylase MnmA (B0SPC6; by sequence model)
- Leptospira biflexa serovar Patoc (strain Patoc 1 / Ames): mnmA, tRNA-specific 2-thiouridylase MnmA (B0SG84; by sequence model)
- Leptospira borgpetersenii serovar Hardjo-bovis (strain JB197): mnmA, tRNA-specific 2-thiouridylase MnmA (Q04TZ4; by sequence model)
- Leptospira borgpetersenii serovar Hardjo-bovis (strain L550): mnmA, tRNA-specific 2-thiouridylase MnmA (Q04ZN1; by sequence model)
- Leptospira interrogans serogroup Icterohaemorrhagiae serovar Lai (strain 56601): mnmA, tRNA-specific 2-thiouridylase MnmA (Q8F625; by sequence model)
- Leptospira interrogans serogroup Icterohaemorrhagiae serovar copenhageni (strain Fiocruz L1-130): mnmA, tRNA-specific 2-thiouridylase MnmA (Q72Q44; by sequence model)
- Leptothrix cholodnii (strain ATCC 51168 / LMG 8142 / SP-6) (Leptothrix discophora (strain SP-6)): mnmA, tRNA-specific 2-thiouridylase MnmA (B1XX60; by sequence model)
- Levilactobacillus brevis (strain ATCC 367 / BCRC 12310 / CIP 105137 / JCM 1170 / LMG 11437 / NCIMB 947 / NCTC 947) (Lactobacillus brevis): mnmA, tRNA-specific 2-thiouridylase MnmA (Q03QJ0; by sequence model)
- Ligilactobacillus salivarius (strain UCC118) (Lactobacillus salivarius): mnmA, tRNA-specific 2-thiouridylase MnmA (Q1WTT7; by sequence model)
- Limosilactobacillus fermentum (strain NBRC 3956 / LMG 18251) (Lactobacillus fermentum): mnmA, tRNA-specific 2-thiouridylase MnmA (B2GB92; by sequence model)
- Limosilactobacillus reuteri (strain DSM 20016) (Lactobacillus reuteri): mnmA, tRNA-specific 2-thiouridylase MnmA (A5VJ48; by sequence model)
- Limosilactobacillus reuteri subsp. reuteri (strain JCM 1112) (Lactobacillus reuteri): mnmA, tRNA-specific 2-thiouridylase MnmA (B2G6L9; by sequence model)
- Listeria innocua serovar 6a (strain ATCC BAA-680 / CLIP 11262): mnmA, tRNA-specific 2-thiouridylase MnmA (Q92BK1; by sequence model)
- Listeria monocytogenes serotype 4a (strain HCC23): mnmA, tRNA-specific 2-thiouridylase MnmA (B8DDZ8; by sequence model)
- Listeria monocytogenes serotype 4b (strain CLIP80459): mnmA, tRNA-specific 2-thiouridylase MnmA (C1KVF9; by sequence model)
- Listeria monocytogenes serotype 4b (strain F2365): mnmA, tRNA-specific 2-thiouridylase MnmA (Q71ZF8; by sequence model)
- Listeria monocytogenes serovar 1/2a (strain ATCC BAA-679 / EGD-e): mnmA, tRNA-specific 2-thiouridylase MnmA (Q8Y714; by sequence model)
- Listeria welshimeri serovar 6b (strain ATCC 35897 / DSM 20650 / CCUG 15529 / CIP 8149 / NCTC 11857 / SLCC 5334 / V8): mnmA, tRNA-specific 2-thiouridylase MnmA (A0AIW1; by sequence model)
- Lysinibacillus sphaericus (strain C3-41): mnmA, tRNA-specific 2-thiouridylase MnmA (B1HUL3; by sequence model)
- Magnetococcus marinus (strain ATCC BAA-1437 / JCM 17883 / MC-1): mnmA, tRNA-specific 2-thiouridylase MnmA (A0L678; by sequence model)
- Malacoplasma penetrans (strain HF-2) (Mycoplasma penetrans): mnmA, tRNA-specific 2-thiouridylase MnmA (Q8CXQ3; by sequence model)
- Mannheimia succiniciproducens (strain KCTC 0769BP / MBEL55E): mnmA, tRNA-specific 2-thiouridylase MnmA (Q65VV2; by sequence model)
- Maricaulis maris (strain MCS10) (Caulobacter maris): mnmA, tRNA-specific 2-thiouridylase MnmA (Q0ARV1; by sequence model)
- Marinobacter nauticus (strain ATCC 700491 / DSM 11845 / VT8) (Marinobacter aquaeolei): mnmA, tRNA-specific 2-thiouridylase MnmA (A1U1H5; by sequence model)
- Marinomonas sp. (strain MWYL1): mnmA, tRNA-specific 2-thiouridylase MnmA (A6W0E1; by sequence model)
- Mesomycoplasma hyopneumoniae (strain 232) (Mycoplasma hyopneumoniae): mnmA, tRNA-specific 2-thiouridylase MnmA (Q600M2; by sequence model)
- Mesomycoplasma hyopneumoniae (strain 7448) (Mycoplasma hyopneumoniae): mnmA, tRNA-specific 2-thiouridylase MnmA (Q4A7U1; by sequence model)
- Mesomycoplasma hyopneumoniae (strain J / ATCC 25934 / NCTC 10110) (Mycoplasma hyopneumoniae): mnmA, tRNA-specific 2-thiouridylase MnmA (Q4A9Q7; by sequence model)
- Mesoplasma florum (strain ATCC 33453 / NBRC 100688 / NCTC 11704 / L1) (Acholeplasma florum): mnmA, tRNA-specific 2-thiouridylase MnmA (Q6F152; by sequence model)
- Mesorhizobium japonicum (strain LMG 29417 / CECT 9101 / MAFF 303099) (Mesorhizobium loti (strain MAFF 303099)): mnmA, tRNA-specific 2-thiouridylase MnmA (Q98HL0; by sequence model)
- Metamycoplasma arthritidis (strain 158L3-1) (Mycoplasma arthritidis): mnmA, tRNA-specific 2-thiouridylase MnmA (B3PM68; by sequence model)
- Methylibium petroleiphilum (strain ATCC BAA-1232 / LMG 22953 / PM1): mnmA, tRNA-specific 2-thiouridylase MnmA (A2SLT0; by sequence model)
- Methylobacillus flagellatus (strain ATCC 51484 / DSM 6875 / VKM B-1610 / KT): mnmA, tRNA-specific 2-thiouridylase MnmA (Q1GZF5; by sequence model)
- Methylobacterium nodulans (strain LMG 21967 / CNCM I-2342 / ORS 2060): mnmA, tRNA-specific 2-thiouridylase MnmA (B8IU32; by sequence model)
- Methylobacterium radiotolerans (strain ATCC 27329 / DSM 1819 / JCM 2831 / NBRC 15690 / NCIMB 10815 / 0-1): mnmA, tRNA-specific 2-thiouridylase MnmA (B1LV15; by sequence model)
- Methylobacterium sp. (strain 4-46): mnmA, tRNA-specific 2-thiouridylase MnmA (B0UIW7; by sequence model)
- Methylococcus capsulatus (strain ATCC 33009 / NCIMB 11132 / Bath): mnmA, tRNA-specific 2-thiouridylase MnmA (Q607H5; by sequence model)
- Methylorubrum extorquens (strain PA1) (Methylobacterium extorquens): mnmA, tRNA-specific 2-thiouridylase MnmA (A9W8W7; by sequence model)
- Methylorubrum populi (strain ATCC BAA-705 / NCIMB 13946 / BJ001) (Methylobacterium populi): mnmA, tRNA-specific 2-thiouridylase MnmA (B1ZGZ6; by sequence model)
- Micrococcus luteus (strain ATCC 4698 / DSM 20030 / JCM 1464 / CCM 169 / CCUG 5858 / IAM 1056 / NBRC 3333 / NCIMB 9278 / NCTC 2665 / VKM Ac-2230) (Micrococcus lysodeikticus): mnmA, tRNA-specific 2-thiouridylase MnmA (C5CB51; by sequence model)
- Microcystis aeruginosa (strain NIES-843 / IAM M-2473): mnmA, tRNA-specific 2-thiouridylase MnmA (B0JVR4; by sequence model)
- Moorella thermoacetica (strain ATCC 39073 / JCM 9320): mnmA, tRNA-specific 2-thiouridylase MnmA (Q2RHY7; by sequence model)
- Mycobacterium avium (strain 104): mnmA, tRNA-specific 2-thiouridylase MnmA (A0QJE5; by sequence model)
- Mycobacterium bovis (strain ATCC BAA-935 / AF2122/97): mnmA, tRNA-specific 2-thiouridylase MnmA (P66977; by sequence model)
- Mycobacterium bovis (strain BCG / Pasteur 1173P2): mnmA, tRNA-specific 2-thiouridylase MnmA (A1KN20; by sequence model)
- Mycobacterium bovis (strain BCG / Tokyo 172 / ATCC 35737 / TMC 1019): mnmA, tRNA-specific 2-thiouridylase MnmA (C1AGE1; by sequence model)
- Mycobacterium leprae (strain Br4923): mnmA, tRNA-specific 2-thiouridylase MnmA (B8ZS29; by sequence model)
- Mycobacterium leprae (strain TN): mnmA, tRNA-specific 2-thiouridylase MnmA (O33099; by sequence model)
- Mycobacterium marinum (strain ATCC BAA-535 / M): mnmA, tRNA-specific 2-thiouridylase MnmA (B2HIE6; by sequence model)
- Mycobacterium sp. (strain JLS): mnmA, tRNA-specific 2-thiouridylase MnmA (A3PXL7; by sequence model)
- Mycobacterium sp. (strain KMS): mnmA, tRNA-specific 2-thiouridylase MnmA (A1UE63; by sequence model)
- Mycobacterium sp. (strain MCS): mnmA, tRNA-specific 2-thiouridylase MnmA (Q1BAU9; by sequence model)
- Mycobacterium tuberculosis (strain ATCC 25177 / H37Ra): mnmA, tRNA-specific 2-thiouridylase MnmA (A5U737; by sequence model)
- Mycobacterium tuberculosis (strain ATCC 25618 / H37Rv): mnmA, tRNA-specific 2-thiouridylase MnmA (P9WJS5; by sequence model)
- Mycobacterium tuberculosis (strain CDC 1551 / Oshkosh): mnmA, tRNA-specific 2-thiouridylase MnmA (P9WJS4; by sequence model)
- Mycobacterium ulcerans (strain Agy99): mnmA, tRNA-specific 2-thiouridylase MnmA (A0PPW5; by sequence model)
- Mycobacteroides abscessus (strain ATCC 19977 / DSM 44196 / CCUG 20993 / CIP 104536 / JCM 13569 / NCTC 13031 / TMC 1543 / L948) (Mycobacterium abscessus): mnmA, tRNA-specific 2-thiouridylase MnmA (B1MDW3; by sequence model)
- Mycolicibacterium gilvum (strain PYR-GCK) (Mycobacterium gilvum (strain PYR-GCK)): mnmA, tRNA-specific 2-thiouridylase MnmA (A4TDZ4; by sequence model)
- Mycolicibacterium paratuberculosis (strain ATCC BAA-968 / K-10) (Mycobacterium paratuberculosis): mnmA, tRNA-specific 2-thiouridylase MnmA (Q73VF7; by sequence model)
- Mycolicibacterium smegmatis (strain ATCC 700084 / mc(2)155) (Mycobacterium smegmatis): mnmA, tRNA-specific 2-thiouridylase MnmA (A0QUW3; by sequence model)
- Mycolicibacterium vanbaalenii (strain DSM 7251 / JCM 13017 / BCRC 16820 / KCTC 9966 / NRRL B-24157 / PYR-1) (Mycobacterium vanbaalenii): mnmA, tRNA-specific 2-thiouridylase MnmA (A1T6X1; by sequence model)
- Mycoplasma capricolum subsp. capricolum (strain California kid / ATCC 27343 / NCTC 10154): mnmA, tRNA-specific 2-thiouridylase MnmA (Q2SRW8; by sequence model)
- Mycoplasma mobile (strain ATCC 43663 / 163K / NCTC 11711) (Mesomycoplasma mobile): mnmA, tRNA-specific 2-thiouridylase MnmA (Q6KHK4; by sequence model)
- Mycoplasma mycoides subsp. mycoides SC (strain CCUG 32753 / NCTC 10114 / PG1): mnmA, tRNA-specific 2-thiouridylase MnmA (Q6MTG1; by sequence model)
- Mycoplasmoides gallisepticum (strain R(low / passage 15 / clone 2)) (Mycoplasma gallisepticum): ribF/mnmA, Trifunctional protein RibF/MnmA (Q7NBZ0)
- Mycoplasmoides genitalium (strain ATCC 33530 / DSM 19775 / NCTC 10195 / G37) (Mycoplasma genitalium): mnmA, tRNA-specific 2-thiouridylase MnmA (P47537; by sequence model)
- Mycoplasmoides pneumoniae (strain ATCC 29342 / M129 / Subtype 1) (Mycoplasma pneumoniae): mnmA, tRNA-specific 2-thiouridylase MnmA (P75365; by sequence model)
- Mycoplasmopsis agalactiae (strain NCTC 10123 / CIP 59.7 / PG2) (Mycoplasma agalactiae): mnmA, tRNA-specific 2-thiouridylase MnmA (A5IYK6; by sequence model)
- Mycoplasmopsis pulmonis (strain UAB CTIP) (Mycoplasma pulmonis): mnmA, tRNA-specific 2-thiouridylase MnmA (Q98Q11; by sequence model)
- Mycoplasmopsis synoviae (strain 53) (Mycoplasma synoviae): mnmA, tRNA-specific 2-thiouridylase MnmA (Q4A634; by sequence model)
- Myxococcus xanthus (strain DK1622): mnmA, tRNA-specific 2-thiouridylase MnmA (Q1D6N0; by sequence model)
- Natranaerobius thermophilus (strain ATCC BAA-1301 / DSM 18059 / JW/NM-WN-LF): mnmA, tRNA-specific 2-thiouridylase MnmA (B2A5K1; by sequence model)
- Neisseria gonorrhoeae (strain ATCC 700825 / FA 1090): mnmA, tRNA-specific 2-thiouridylase MnmA (Q5F7G4; by sequence model)
- Neisseria meningitidis serogroup A / serotype 4A (strain DSM 15465 / Z2491): mnmA, tRNA-specific 2-thiouridylase MnmA (Q9JTJ9; by sequence model)
- Neisseria meningitidis serogroup B (strain ATCC BAA-335 / MC58): mnmA, tRNA-specific 2-thiouridylase MnmA (Q9JYJ6; by sequence model)
- Neisseria meningitidis serogroup C (strain 053442): mnmA, tRNA-specific 2-thiouridylase MnmA (A9M0Y5; by sequence model)
- Neisseria meningitidis serogroup C / serotype 2a (strain ATCC 700532 / DSM 15464 / FAM18): mnmA, tRNA-specific 2-thiouridylase MnmA (A1KUY0; by sequence model)
- Nitratidesulfovibrio vulgaris (strain ATCC 29579 / DSM 644 / CCUG 34227 / NCIMB 8303 / VKM B-1760 / Hildenborough) (Desulfovibrio vulgaris): mnmA, tRNA-specific 2-thiouridylase MnmA (Q72DX2; by sequence model)
- Nitratidesulfovibrio vulgaris (strain DP4) (Desulfovibrio vulgaris): mnmA, tRNA-specific 2-thiouridylase MnmA (A1VFH0; by sequence model)
- Nitratidesulfovibrio vulgaris (strain DSM 19637 / Miyazaki F) (Desulfovibrio vulgaris): mnmA, tRNA-specific 2-thiouridylase MnmA (B8DRE0; by sequence model)
- Nitratiruptor sp. (strain SB155-2): mnmA, tRNA-specific 2-thiouridylase MnmA (A6Q239; by sequence model)
- Nitrobacter hamburgensis (strain DSM 10229 / NCIMB 13809 / X14): mnmA, tRNA-specific 2-thiouridylase MnmA (Q1QQB5; by sequence model)
- Nitrobacter winogradskyi (strain ATCC 25391 / DSM 10237 / CIP 104748 / NCIMB 11846 / Nb-255): mnmA, tRNA-specific 2-thiouridylase MnmA (Q3SV21; by sequence model)
- Nitrosococcus oceani (strain ATCC 19707 / BCRC 17464 / JCM 30415 / NCIMB 11848 / C-107): mnmA, tRNA-specific 2-thiouridylase MnmA (Q3J9J6; by sequence model)
- Nitrosomonas europaea (strain ATCC 19718 / CIP 103999 / KCTC 2705 / NBRC 14298): mnmA, tRNA-specific 2-thiouridylase MnmA (Q82VV0; by sequence model)
- Nitrosomonas eutropha (strain DSM 101675 / C91 / Nm57): mnmA, tRNA-specific 2-thiouridylase MnmA (Q0ADM9; by sequence model)
- Nitrosospira multiformis (strain ATCC 25196 / NCIMB 11849 / C 71): mnmA, tRNA-specific 2-thiouridylase MnmA (Q2Y6T6; by sequence model)
- Nocardia farcinica (strain IFM 10152): mnmA, tRNA-specific 2-thiouridylase MnmA (Q5YRS5; by sequence model)
- Nocardioides sp. (strain ATCC BAA-499 / JS614): mnmA, tRNA-specific 2-thiouridylase MnmA (A1SMB0; by sequence model)
- Nostoc punctiforme (strain ATCC 29133 / PCC 73102): mnmA, tRNA-specific 2-thiouridylase MnmA (B2J5L9; by sequence model)
- Nostoc sp. (strain PCC 7120 / SAG 25.82 / UTEX 2576): mnmA, tRNA-specific 2-thiouridylase MnmA (Q8YX56; by sequence model)
- Novosphingobium aromaticivorans (strain ATCC 700278 / DSM 12444 / CCUG 56034 / CIP 105152 / NBRC 16084 / F199): mnmA, tRNA-specific 2-thiouridylase MnmA (Q2G2Z1; by sequence model)
- Oceanobacillus iheyensis (strain DSM 14371 / CIP 107618 / JCM 11309 / KCTC 3954 / HTE831): mnmA, tRNA-specific 2-thiouridylase MnmA (Q8CXC7; by sequence model)
- Oleidesulfovibrio alaskensis (strain ATCC BAA-1058 / DSM 17464 / G20) (Desulfovibrio alaskensis): mnmA, tRNA-specific 2-thiouridylase MnmA (Q313S6; by sequence model)
- Onion yellows phytoplasma (strain OY-M): mnmA, tRNA-specific 2-thiouridylase MnmA (Q6YR90; by sequence model)
- Opitutus terrae (strain DSM 11246 / JCM 15787 / PB90-1): mnmA, tRNA-specific 2-thiouridylase MnmA (B1ZZ32; by sequence model)
- Orientia tsutsugamushi (strain Boryong) (Rickettsia tsutsugamushi): mnmA, tRNA-specific 2-thiouridylase MnmA (A5CFJ6; by sequence model)
- Paenarthrobacter aurescens (strain TC1): mnmA, tRNA-specific 2-thiouridylase MnmA (A1R863; by sequence model)
- Parabacteroides distasonis (strain ATCC 8503 / DSM 20701 / CIP 104284 / JCM 5825 / NCTC 11152): mnmA, tRNA-specific 2-thiouridylase MnmA (A6LIF1; by sequence model)
- Paraburkholderia phymatum (strain DSM 17167 / CIP 108236 / LMG 21445 / STM815) (Burkholderia phymatum): mnmA, tRNA-specific 2-thiouridylase MnmA (B2JGI9; by sequence model)
- Paraburkholderia phytofirmans (strain DSM 17436 / LMG 22146 / PsJN) (Burkholderia phytofirmans): mnmA, tRNA-specific 2-thiouridylase MnmA (B2SX74; by sequence model)
- Paraburkholderia xenovorans (strain LB400): mnmA, tRNA-specific 2-thiouridylase MnmA (Q145K0; by sequence model)
- Paracidovorax citrulli (strain AAC00-1) (Acidovorax citrulli): mnmA, tRNA-specific 2-thiouridylase MnmA (A1TWB8; by sequence model)
- Paracoccus denitrificans (strain Pd 1222): mnmA, tRNA-specific 2-thiouridylase MnmA (A1B9H0; by sequence model)
- Parafrankia sp. (strain EAN1pec): mnmA, tRNA-specific 2-thiouridylase MnmA (A8L536; by sequence model)
- Paramagnetospirillum magneticum (strain ATCC 700264 / AMB-1) (Magnetospirillum magneticum): mnmA, tRNA-specific 2-thiouridylase MnmA (Q2W2V2; by sequence model)
- Parasynechococcus marenigrum (strain WH8102): mnmA, tRNA-specific 2-thiouridylase MnmA (Q7TTU4; by sequence model)
- Parvibaculum lavamentivorans (strain DS-1 / DSM 13023 / NCIMB 13966): mnmA, tRNA-specific 2-thiouridylase MnmA (A7HV69; by sequence model)
- Pasteurella multocida (strain Pm70): mnmA, tRNA-specific 2-thiouridylase MnmA (Q9CLA3; by sequence model)
- Pectobacterium atrosepticum (strain SCRI 1043 / ATCC BAA-672) (Erwinia carotovora subsp. atroseptica): mnmA, tRNA-specific 2-thiouridylase MnmA (Q6D4E9; by sequence model)
- Pectobacterium carotovorum subsp. carotovorum (strain PC1): mnmA, tRNA-specific 2-thiouridylase MnmA (C6DFW7; by sequence model)
- Pediococcus pentosaceus (strain ATCC 25745 / CCUG 21536 / LMG 10740 / 183-1w): mnmA, tRNA-specific 2-thiouridylase MnmA (Q03EZ6; by sequence model)
- Pelagibacter ubique (strain HTCC1062): mnmA, tRNA-specific 2-thiouridylase MnmA (Q4FME4; by sequence model)
- Pelobacter propionicus (strain DSM 2379 / NBRC 103807 / OttBd1): mnmA, tRNA-specific 2-thiouridylase MnmA (A1AQ29; by sequence model)
- Pelotomaculum thermopropionicum (strain DSM 13744 / JCM 10971 / SI): mnmA, tRNA-specific 2-thiouridylase MnmA (A5D3F0; by sequence model)
- Persephonella marina (strain DSM 14350 / EX-H1): mnmA, tRNA-specific 2-thiouridylase MnmA (C0QRH5; by sequence model)
- Petrotoga mobilis (strain DSM 10674 / SJ95): mnmA, tRNA-specific 2-thiouridylase MnmA (A9BIS3; by sequence model)
- Phocaeicola vulgatus (strain ATCC 8482 / DSM 1447 / JCM 5826 / CCUG 4940 / NBRC 14291 / NCTC 11154) (Bacteroides vulgatus): mnmA1, tRNA-specific 2-thiouridylase MnmA 1 (A6KXF7; by sequence model); mnmA2, tRNA-specific 2-thiouridylase MnmA 2 (A6KZ28; by sequence model); mnmA3, tRNA-specific 2-thiouridylase MnmA 3 (A6KZV1; by sequence model)
- Photobacterium profundum (strain SS9): mnmA, tRNA-specific 2-thiouridylase MnmA (Q6LT18; by sequence model)
- Photorhabdus laumondii subsp. laumondii (strain DSM 15139 / CIP 105565 / TT01) (Photorhabdus luminescens subsp. laumondii): mnmA, tRNA-specific 2-thiouridylase MnmA (Q7MB22; by sequence model)
- Phytoplasma australiense: mnmA, tRNA-specific 2-thiouridylase MnmA (B1VAX7; by sequence model)
- Picosynechococcus sp. (strain ATCC 27264 / PCC 7002 / PR-6) (Agmenellum quadruplicatum): mnmA, tRNA-specific 2-thiouridylase MnmA (B1XM11; by sequence model)
- Plasmodium falciparum (isolate 3D7): MNMA, Putative tRNA-specific 2-thiouridylase (Q8IJK4; by similarity)
- Polaromonas naphthalenivorans (strain CJ2): mnmA, tRNA-specific 2-thiouridylase MnmA (A1VTY5; by sequence model)
- Polaromonas sp. (strain JS666 / ATCC BAA-500): mnmA, tRNA-specific 2-thiouridylase MnmA (Q122U9; by sequence model)
- Polynucleobacter asymbioticus (strain DSM 18221 / CIP 109841 / QLW-P1DMWA-1) (Polynucleobacter necessarius subsp. asymbioticus): mnmA, tRNA-specific 2-thiouridylase MnmA (A4SZU5; by sequence model)
- Porphyromonas gingivalis (strain ATCC 33277 / DSM 20709 / CIP 103683 / JCM 12257 / NCTC 11834 / 2561): mnmA, tRNA-specific 2-thiouridylase MnmA (B2RHP0; by sequence model)
- Porphyromonas gingivalis (strain ATCC BAA-308 / W83): mnmA, tRNA-specific 2-thiouridylase MnmA (Q7MAW9; by sequence model)
- Prochlorococcus marinus (strain AS9601): mnmA, tRNA-specific 2-thiouridylase MnmA (A2BSL2; by sequence model)
- Prochlorococcus marinus (strain MIT 9211): mnmA, tRNA-specific 2-thiouridylase MnmA (A9BBQ7; by sequence model)
- Prochlorococcus marinus (strain MIT 9215): mnmA, tRNA-specific 2-thiouridylase MnmA (A8G6A1; by sequence model)
- Prochlorococcus marinus (strain MIT 9301): mnmA, tRNA-specific 2-thiouridylase MnmA (A3PEC4; by sequence model)
- Prochlorococcus marinus (strain MIT 9303): mnmA, tRNA-specific 2-thiouridylase MnmA (A2CB44; by sequence model)
- Prochlorococcus marinus (strain MIT 9312): mnmA, tRNA-specific 2-thiouridylase MnmA (Q319J8; by sequence model)
- Prochlorococcus marinus (strain MIT 9313): mnmA, tRNA-specific 2-thiouridylase MnmA (Q7TTR0; by sequence model)
- Prochlorococcus marinus (strain MIT 9515): mnmA, tRNA-specific 2-thiouridylase MnmA (A2BXZ8; by sequence model)
- Prochlorococcus marinus (strain NATL1A): mnmA, tRNA-specific 2-thiouridylase MnmA (A2C457; by sequence model)
- Prochlorococcus marinus (strain NATL2A): mnmA, tRNA-specific 2-thiouridylase MnmA (Q46JH9; by sequence model)
- Prochlorococcus marinus (strain SARG / CCMP1375 / SS120): mnmA, tRNA-specific 2-thiouridylase MnmA (Q7VAT9; by sequence model)
- Prochlorococcus marinus subsp. pastoris (strain CCMP1986 / NIES-2087 / MED4): mnmA, tRNA-specific 2-thiouridylase MnmA (Q7TTQ1; by sequence model)
